MNXR158987: Iso-Leucine Transport by B0At3

Reaction: Na(+) (MNXM27) [side 1] + L-isoleucine (MNXM728337) [side 1] + chloride (MNXM735978) [side 1] = Na(+) (MNXM27) [side 2] + L-isoleucine (MNXM728337) [side 2] + chloride (MNXM735978) [side 2]
Mass and charge balanced. Transport between compartments.
Compounds:
- Na(+) (MNXM27; chebi:29101), Na, charge 1, SMILES [Na+]
- L-isoleucine (MNXM728337; chebi:58045), C6H13NO2, charge 0, SMILES CC[C@H](C)[C@H]([NH3+])C(=O)[O-]
- chloride (MNXM735978; chebi:17996), Cl, charge -1, SMILES [Cl-]

The same reaction in each source database:
- BiGG ILEB0AT3tc (Iso-Leucine Transport by B0At3): Chloride [cytosol] + L-Isoleucine [cytosol] + Sodium [cytosol] = Chloride [extracellular] + L-Isoleucine [extracellular] + Sodium [extracellular]
- VMH ILEB0AT3tc: Sodium [extracellular] + Chloride [extracellular] + L-isoleucine [extracellular] => Sodium [cytosol] + Chloride [cytosol] + L-isoleucine [cytosol]
